# Ethoheptazine citrate (JAN)
KEGG drug D01435

Properties:
Formula: C16H23NO2. C6H8O7
Exact mass: 453.1999
Mol weight: 453.48

Efficacy:
Analgesic, Opioid receptor agonist

Targets:
OPRM1

Pathways of the targets:
Neuroactive ligand-receptor interaction (hsa04080)

Classification:
Target-based classification of drugs > G Protein-coupled receptors > Rhodopsin family > Opioid > OPRM1

Cross-references:
CAS: 6700-56-7
PubChem: 7848498
ChEBI: 31567
LigandBox: D01435
J-GLOBAL: J244.638C
